Pathway figure: Action of repurposing drugs against SARS-CoV-2 within a host cell
Paper: Molecular Mechanism of Action of Repurposed Drugs and Traditional Chinese Medicine Used for the Treatment of Patients Infected With COVID-19: A Systematic Scoping Review. Fui Fui Lem, et al. Front Pharmacol. 2020;11:585331. PMC7970521, FIGURE 2

Caption: Mechanism of action of repurposing drugs against SARS-CoV-2 within a host cell. Chloroquine inhibits SARS-CoV-2 at the cellular level () when the pH environment is disrupted. HIV protease inhibitors such as lopinavir and ritonavir may demonstrate an antiviral effect through binding to the SARS-CoV 3CLpro enzyme (), whereas nucleotides analogues (remdesivir and favipiravir) disrupt the viral RNA synthesis through chain termination (; ). On the other hand, Shuang Huang Lian Kou Fu Ye and Qing Fei Pai Du Tang are suspected to inhibit the binding on angiotensin-converting enzyme (ACE2) owing to the presence of baicalin from Scutellaria baicalensis (). The action of oseltamivir and the other two alternative and complementary medicines (Combination of Bu Huan Jin Zheng Qi San and Da Yuan Yin and Xue Bi Jing Injection) remained unknown and are suspected to inhibit the viral neuraminidase according to their previous antiviral effect in influenza virus particles (; ) and altering of the TLR7 signaling pathway ().
